# DBF4B
Organism: Homo sapiens
Identifier: Q8NFT6
Protein name: Protein DBF4 homolog B

Regulation collected from pathway and interaction resources:
1. CDC7 (Cell division cycle 7-related protein kinase) acts on DBF4B [BioGRID, HPRD, PhosphoPoint; PMID 12065429, 15668232]
2. E2F4 (Transcription factor E2F4) activates DBF4B [ACSN, SPIKE; PMID 15782160, 18319725]
3. Signalling regulators without a cited paper, each activates DBF4B: AGER, MOK, RHOA [KEGG]
4. Binding partners, no direction known: KRTAP4-12 [HPRD, SPIKE; PMID 16189514, 17145710]

Intercellular roles and location: intracellular, transmembrane